A biochemical reaction

Equation:
(2E,6E)-Farnesol + NADP+ <=> 2-trans,6-trans-Farnesal + NADPH + H+

Compounds:
NADPH (C00005, C21H30N7O17P3)
NADP+ (C00006, C21H29N7O17P3)
H+ (C00080, H)
(2E,6E)-Farnesol (C01126, C15H26O)
2-trans,6-trans-Farnesal (C03461, C15H24O)

Substrate-product pairs:
(2E,6E)-Farnesol / 2-trans,6-trans-Farnesal (RC00649)

Pathways:
Terpenoid backbone biosynthesis (map00900)
Insect hormone biosynthesis (map00981)
Metabolic pathways (map01100)
Biosynthesis of secondary metabolites (map01110)

Modules:
Juvenile hormone biosynthesis, insects, farnesyl-PP => juvenile hormone III (M01047)

The reaction described above: 2-trans,6-trans-farnesol:NADP+ 1-oxidoreductase
KEGG reaction R03264

Enzymes:
farnesol dehydrogenase (NADP+) (EC 1.1.1.216)

Orthologs:
NADP+-dependent farnesol dehydrogenase (FOHSDR, K15890)

Cross-references:
RHEA: 14700
